# Quercetin <=> Taxifolin
KEGG reaction R13067

Equation:
Quercetin <=> Taxifolin

Compounds:
Quercetin (C00389, C15H10O7)
Taxifolin (C01617, C15H12O7)

Substrate-product pairs:
Quercetin / Taxifolin (RC00657)

Pathways:
Degradation of flavonoids (map00946)
Metabolic pathways (map01100)

Orthologs:
flavone/flavonol reductase (flr, K26176)

Comment:
flavone/flavonol reductase
unclear reaction

References:
Yang G et al. Discovery of an ene-reductase for initiating flavone and flavonol catabolism in gut bacteria. Nat Commun 12:790 (2021) PMID:33542233
